Organism: Mus musculus
Source: PhosphoSitePlus regulatory sites

Modified sites with a known effect (1):
- S733 phosphorylation: QPLERKDsQNSSQHS | domain MAGI_u5 | function: activity, induced; intracellular localization | note: induces NF-KB and Rap1 activity and EC activation | PMID 30944250

Protein: Magi1 (membrane associated guanylate kinase, WW and PDZ domain containing 1)
Protein type: Cell adhesion; Motility/polarity/chemotaxis
UniProt: Q6RHR9
